ecdysone and 20-hydroxyecdysone biosynthesis

Source: MetaCyc pathway diagram

Processes:
1. H+ + cholesterol + NAD(P)H + O2 => 7-dehydrocholesterol + NAD(P)+ + 2 H2O
   catalysed by: Nvd; cholesterol 7-desaturase
2. 7-dehydrocholesterol => 14α-hydroxy-cholesta-4,7-diene-3,6-dione
3. H+ + 14α-hydroxy-cholesta-4,7-diene-3,6-dione + NADPH => 3-dehydro-2,22,25-deoxyecdysone + NADP+
   catalysed by: 14α-hydroxy-cholesta-4,7-diene-3,6-dione 5β-reductase
4. O2 + 3-dehydro-2,22,25-deoxyecdysone + a [reduced flavoprotein] => an [oxidized flavoprotein] + 3-dehydro-2,22-dideoxyecdysone + H2O
   catalysed by: Phm
5. 2 H+ + 3-dehydro-2,22-dideoxyecdysone + 2 a reduced adrenodoxin + O2 => 3-dehydro-2-deoxyecdysone + 2 an oxidized adrenodoxin + H2O
   catalysed by: Dib
6. 3-dehydro-2-deoxyecdysone + 2 H+ + O2 + 2 a reduced adrenodoxin => 3-dehydroecdysone + H2O + 2 an oxidized adrenodoxin
   catalysed by: Sad
7. NADH + H+ + 3-dehydroecdysone => NAD+ + ecdysone
   catalysed by: 3-dehydroecdysone 3β-reductase
8. 3-dehydro-2,22,25-deoxyecdysone + A(H2) => 2,22,25-trideoxyecdysone + A
   catalysed by: 3-oxoecdysteroid 3β-reductase
9. 2,22,25-trideoxyecdysone + a [reduced flavoprotein] + O2 => an [oxidized flavoprotein] + 2,22-dideoxyecdysone + H2O
   catalysed by: Phm [endoplasmic reticulum]
10. 2,22-dideoxyecdysone + 2 a reduced adrenodoxin + 2 H+ + O2 => 2 an oxidized adrenodoxin + 2-deoxyecdysone + H2O
   catalysed by: Dib [mitochondrion]
11. 2 H+ + 2 a reduced adrenodoxin + 2-deoxyecdysone + O2 => H2O + ecdysone + 2 an oxidized adrenodoxin
   catalysed by: Sad [mitochondrion]
12. O2 + ecdysone + A(H2) => H2O + A + 20-hydroxyecdysone
   catalysed by: cytochrome P450 314a1; Shd [mitochondrion]

Identifier: PWY-7300
